Organism: Escherichia coli
Category: Protein Pathway / Gene Regulatory; Transport/Degradation; Cellular Response

Summary:
The malto dextrin uptake operon involves the genes malK, lamB, and malM. The operon's transcription can be activated by having MalT-Maltotriose-ATP DNA-binding transcriptional activator bind to -230.5, -220.5, -74.5, -64.5 or -40.5 bp from the promoter. The operon's transcription can also be activated by CRP-cAMP DNA-binding transcriptional dual regulator binding to -195.5, -166.5, -132.5, or -100.5 bp from the promoter.

Steps:
1. RNA polymerase sigma 70 (rpoC, rpoB, rpoA, rpoD) => RNA polymerase sigma 70 (rpoC, rpoB, rpoA, rpoD) (the change is not specified)
2. RNA polymerase sigma 70 (rpoC, rpoB, rpoA, rpoD) => Promoter + RNA polymerase sigma 70 (rpoC, rpoB, rpoA, rpoD)
3. mal regulon transcriptional activator (malT) + Maltotriose + Adenosine triphosphate => mal regulon transcriptional activator (malT)

Proteins:
DNA-directed RNA polymerase subunit beta (rpoB, P0A8V2); DNA-directed RNA polymerase subunit beta' (rpoC, P0A8T7); RNA polymerase, sigma 70 (sigma D) factor (rpoD, P00579); DNA-directed RNA polymerase subunit alpha (rpoA, P0A7Z4); mal regulon transcriptional activator (malT, P06993)

Metabolites:
Adenosine triphosphate; Maltotriose

References:
PMID 9529892, PMID 21768388, PMID 14529615, PMID 1569008, PMID 2664421, PMID 2538630, PMID 11013224, PMID 2016744, PMID 9000616, PMID 3102747, PMID 1824723, PMID 6266829, PMID 8265357, PMID 9278503, PMID 6379605, PMID 2235479, PMID 323055, PMID 6287430, PMID 6278450

Pathway: Operon: Malto Dextrins Uptake (SMP0002255, PW002323)